ZNF141: pathway-derived functional interactions
Reactome functional interaction network. Organism: Homo sapiens.

- ZNF141 is acted on by [expression control] PBX3.